Organism: Desulfitobacterium hafniense (strain Y51)

Sub-pathway: AMP from ADP
Step 1 of 1: Adenylate kinase, gene adk (DSY0492), UniProt Q250L1, EC 2.7.4.3
  AMP + ATP = 2 ADP [RHEA:12973]
  Location: Cytoplasm
  Function: Catalyzes the reversible transfer of the terminal phosphate group between ATP and AMP. Plays an important role in cellular energy homeostasis and in adenine nucleotide metabolism.
  Evidence for the pathway: by sequence model

Sub-pathway: AMP from adenine
Step 1 of 1: Adenine phosphoribosyltransferase, gene apt (DSY2452), UniProt Q24UQ1, EC 2.4.2.7
  AMP + diphosphate = 5-phospho-alpha-D-ribose 1-diphosphate + adenine [RHEA:16609]
  Location: Cytoplasm
  Function: Catalyzes a salvage reaction resulting in the formation of AMP, that is energically less costly than de novo synthesis.
  Evidence for the pathway: by sequence model

Pathway: AMP biosynthesis via salvage pathway (purine metabolism) in Desulfitobacterium hafniense (strain Y51).
